Organism: Methylocella silvestris (strain DSM 15510 / CIP 108128 / LMG 27833 / NCIMB 13906 / BL2)

Sub-pathway: alpha-ribazole from 5,6-dimethylbenzimidazole
Step 1 of 2: Nicotinate-nucleotide--dimethylbenzimidazole phosphoribosyltransferase, gene cobT (Msil_1338), UniProt B8ERB9, EC 2.4.2.21
  5,6-dimethylbenzimidazole + nicotinate beta-D-ribonucleotide = alpha-ribazole 5'-phosphate + nicotinate + H(+) [RHEA:11196]
  Evidence for the pathway: by sequence model

Pathway: alpha-ribazole biosynthesis (nucleoside biosynthesis) in Methylocella silvestris (strain DSM 15510 / CIP 108128 / LMG 27833 / NCIMB 13906 / BL2).
